microRNA: hsa-miR-3164
Species: Mus musculus
Database: miRTarBase
Content: experimentally tested microRNA to target interactions; genes are those of the organism named

Weak evidence from HITS-CLIP聽, PMID 24038734 (1):
Serpine1
